Concept of intracellular signaling pathways associated with slow synaptic transmission
Central neuromodulatory pathways regulating sympathetic activity in hypertension. Alexander Gabor, et al. J Appl Physiol (1985). 2012 Oct 15;113(8):1294-1303. PMC3472484, F1

Concept of intracellular signaling pathways associated with slow synaptic transmission. Activation of receptors on the postsynaptic neuron activates a slow intracellular pathway associated with secondary messengers, protein kinases, and an increase in gene expression, enhancing responsiveness to stimulation. Adapted from Greengard ().
